Crosstalk between EGFR and the TF-FVIIa-PAR2 pathway
Positive crosstalk between EGFR and the TF-PAR2 pathway mediates resistance to cisplatin and poor survival in cervical cancer. Vitor Hugo de Almeida, et al. Oncotarget. 2018 Jul 17;9(55):30594-30609. PMC6078136, F8

EGFR is transactivated by PAR2 agonists, and EGFR activation increases TF expression. TF-FVIIa binary complex mediates the activation of PAR2, revealing the presence of a positive feedback loop. EGFR transactivation by PAR2 agonists upregulates COX2 expression. COX2-derived PGE2 also transactivates EGFR in several models, suggesting a second positive feedback. In this way, EGFR may be the central pillar of different signaling circuits promoted by GPCRs, inducing chemoresistance. Thus, EGFR, PAR2 and COX2 emerge as novel targets for the treatment of cervical cancer.
